BLK (BLK proto-oncogene, Src family tyrosine kinase)
Homo sapiens, PhosphoSitePlus regulatory sites

Protein type: EC 2.7.10.2; KINASE; Kinase, protein; Protein kinase, TK; Protein kinase, tyrosine (non-receptor)
UniProt: P51451

Modified sites with a known effect (1):
- Y309 phosphorylation: VVTKEPIyIVTEYMA | domain PK_Tyr_Ser-Thr | function: phosphorylation | process: transcription, induced; signaling pathway regulation | note: induces TLR/IL-1R signaling; induces IRF3 phosphorylation | PMID 37871014; 38078859
